Organism: Burkholderia ambifaria (strain MC40-6)

Sub-pathway: UMP from uracil
Step 1 of 1: Uracil phosphoribosyltransferase, gene upp (BamMC406_2209), UniProt B1YU48, EC 2.4.2.9
  UMP + diphosphate = 5-phospho-alpha-D-ribose 1-diphosphate + uracil [RHEA:13017]
  Cofactors: Mg(2+)
  Regulation: Allosterically activated by GTP.
  Evidence for the pathway: by sequence model

Pathway: UMP biosynthesis via salvage pathway (pyrimidine metabolism) in Burkholderia ambifaria (strain MC40-6).
